Type: protein
Organism: Homo sapiens

Targets:
- [this protein] is a component of CyclinY/[this protein] (complex). PMID 30992425
- [this protein] up-regulates the activity of PRC1 by phosphorylation at Thr481. PMID 35449080
- [this protein] up-regulates the activity of PRKAR1A by phosphorylation at Ser83. PMID 25605337
- [this protein] down-regulates the quantity of CDKN1B by phosphorylation at Ser10. PMID 25205104
- [this protein] destabilizes CDKN1B by phosphorylation at Ser10. PMID 25205104
- [this protein] down-regulates the activity of NSF by phosphorylation at Ser569. PMID 16461345
- [this protein] down-regulates the activity of TP53 by phosphorylation at Ser315. PMID 29344296

Regulator: CDK16
Identifier: Q00536
Protein name: Cyclin-dependent kinase 16